Organism: Salmonella agona (strain SL483)

Sub-pathway: propanoate from L-threonine
Step 4 of 4: Propionate kinase, gene tdcD (SeAg_B3430), UniProt B5F6P9, EC 2.7.2.15
  propanoate + ATP = propanoyl phosphate + ADP [RHEA:23148]
  Cofactors: Mg(2+)
  Evidence for the pathway: by sequence model

Pathway: L-threonine degradation via propanoate pathway (amino-acid degradation) in Salmonella agona (strain SL483).
